Pathway figure: SNPeffect: identifying functional roles of SNPs using metabolic networks
Paper: SNPeffect: identifying functional roles of SNPs using metabolic networks. Debolina Sarkar, et al. Plant J. 2020 Jul;103(2):512-531. PMC9328443, F5

Caption: Functional SNPs in the purine and pyrimidine biosynthesis pathway of P. trichocarpa in three representative genotypes.Distribution of SNPs in three representative genotypes which have low (RGR = 1.17), average (RGR = 7.25), and high (RGR = 42.08) growth rates. Metabolite names are shown in blue, gene IDs in black and corresponding enzymes in orange. Activating SNPs are marked in green and inactivating SNPs in red, below the gene that they feature in. The net fold‐change in flux (increase/decrease) through a reaction due to SNPs is given next to it, with a flux increase shown in green with an upward arrow and a flux decrease shown in red with a downward arrow. ATCase, aspartate carbamoyltransferase; dUTPase, dUTP diphosphatase; OMP‐DC, orotidine‐5′‐phosphate decarboxylase; PRPP synthetase, 5‐phosphoribosyl‐1‐pyrophosphate synthetase; UPRTase, uracil phosphoribosyltransferase.
